NADH-quinone oxidoreductase subunit H
KEGG ortholog K00337
Symbol: nuoH
EC: 7.1.1.2

## Reactions catalysed
Ubiquinone + NADH + H+ + 4 H+ <=> Ubiquinol + NAD+ + 4 H+ (R11945)
Ubiquinol + Acceptor <=> Ubiquinone + Reduced acceptor (R02166)

## Pathways
Oxidative phosphorylation (map00190)
Metabolic pathways (map01100)

## Modules
NADH:quinone oxidoreductase, prokaryotes (M00144)

## Functional classification
Enzymes > 7. Translocases > 7.1  Catalysing the translocation of protons > 7.1.1  Linked to oxidoreductase reactions > 7.1.1.2  NADH:ubiquinone reductase (H+-translocating)

## Genes in model organisms
Escherichia coli K-12 MG1655: nuoH
Mycobacterium tuberculosis H37Rv: nuoH
Pseudomonas aeruginosa PAO1: nuoH

## Cross-references
COG: COG1005
GO: 0008137
TC: 3.D.1

## References
Bongaerts J et al. Transcriptional regulation of the proton translocating NADH dehydrogenase genes (nuoA-N) of Escherichia coli by electron acceptors, electron donors and gene regulators. Mol Microbiol 16:521-34 (1995) PMID:7565112
Weidner U et al. The gene locus of the proton-translocating NADH: ubiquinone oxidoreductase in Escherichia coli. Organization of the 14 genes and relationship between the derived proteins and subunits of mitochondrial complex I. J Mol Biol 233:109-22 (1993) PMID:7690854
